MIR182 (microRNA 182)
Signalling relations curated in SPIKE. Organism: Homo sapiens.

Downstream: MIR182 inhibits (-) MITF. activity assay [Xu 2007, PMID 17597072]
Downstream: MIR182 inhibits (-) ADCY6. activity assay [Xu 2007, PMID 17597072]
Downstream: MIR182 inhibits (-) RARG. Luciferase activity assay [Li 2009, PMID 19782699]
Downstream: MIR182 inhibits (-) BRCA1 by mrna stability [Wan 2011, PMID 21741842] [ 0, PMID 21195000]
Downstream: MIR182 inhibits (-) IGF1R. Western blot [La Rocca 2009, PMID 19502786]